CTP biosynthesis via de novo pathway in Mycoplasmopsis synoviae (strain 53) (Mycoplasma synoviae)

Class: Pyrimidine metabolism

Sub-pathway: UDP from UMP (UMPK route)
Step 1 of 1: Uridylate kinase, gene pyrH (MS53_0677), UniProt Q4A587, EC 2.7.4.22
  UMP + ATP = UDP + ADP [RHEA:24400]
  Regulation: Inhibited by UTP.
  Location: Cytoplasm
  Function: Catalyzes the reversible phosphorylation of UMP to UDP.
  Evidence for the pathway: by sequence model
